A compound

## Properties
- Formula: C9H9O3R

The compound described above: 2'-Hydroxyferulic acid
KEGG compound C18087

## Comment
- Generic compound
- R = CO2H or CO-SCoA

## Cross-references
- PubChem: 96024304
- ChEBI: 81491
